Thermodynamics of the reactions of (2-aminoethyl)phosphonate-pyruvate transferase (EC 2.6.1.37), NIST TECRDB

(2-aminoethyl)phosphonate(aq) + pyruvate(aq) = 2-phosphonoacetaldehyde(aq) + L-alanine(aq)
  02KIM/BAK Method: spectrophotometry.
  - K' 0.5, T 298.15 K, pH 8.5, rating B